Organism: Pseudomonas aeruginosa PAO1
Location: Unknown
General function: regulation of transcription, DNA-templated
Specific function: sequence-specific DNA binding transcription factor activity, DNA binding

Protein: probable transcriptional regulator (PA1347)